Organism: Nitrosomonas eutropha (strain DSM 101675 / C91 / Nm57)

Sub-pathway: hydrogen sulfide from sulfite (NADPH route)
Step 1 of 1: Sulfite reductase [NADPH] hemoprotein beta-component, gene cysI (Neut_1184), UniProt Q0AGU3, EC 1.8.1.2
  hydrogen sulfide + 3 NADP(+) + 3 H2O = sulfite + 3 NADPH + 4 H(+) [RHEA:13801]
  Cofactors: siroheme, [4Fe-4S] cluster
  Function: Component of the sulfite reductase complex that catalyzes the 6-electron reduction of sulfite to sulfide. This is one of several activities required for the biosynthesis of L-cysteine from sulfate.
  Evidence for the pathway: by sequence model

Pathway: hydrogen sulfide biosynthesis (sulfur metabolism) in Nitrosomonas eutropha (strain DSM 101675 / C91 / Nm57).
